Caption: Metabolic pathway design for high-yield MCFA biosynthesis. Increased transcriptional activation (LEC1, bZIP, and WRI1) increases flux into FA synthesis. Selective inhibition of KASII and expression of FATB leads to carbon flux towards medium-chain fatty acids (C8–C14) instead of long-chain (C16–C18)
Paper: Genetic Regulation and Breeding Application of Medium-Chain Fatty Acids Metabolism in Rice. Muhammad Zubair, et al. Biology (Basel). 2025 Dec;14(12). PMC12729731, F4
Pathway figure: Metabolic pathway design for high-yield MCFA biosynthesis
